Category: CTAGE family
Organism: Homo sapiens
Source: HGNC, mainclass

Members (9):
- CTAGE1, CTAGE15, CTAGE3P, CTAGE4, CTAGE6, CTAGE8, CTAGE9, MIA2, MIA3